Genes mapped to KEGG pathways by pathway analysis
Differential Expression and Bioinformatics Analysis of CircRNA in PDGF-BB-Induced Vascular Smooth Muscle Cells. Jiangtian Tian, et al. Front Genet. 2020;11:530. PMC7272660, FIGURE 5

Genes mapped to KEGG pathways by pathway analysis. (A) and (B) show the signaling pathways “RNA degradation” and “phototransduction,” which were the most significant pathways.

Text mining of the figure suggests these Homo sapiens genes: MPL, MPI, EMP1, AR
